adgrg1 (ZFIN:ZDB-GENE-030131-3671)
GO-CAM causal activity model. Organism: Danio rerio.

Annotated activities:
- adgrg1 acts causally upstream of or within oligodendrocyte development [PMID 25607772]
- adgrg1 acts causally upstream of or within myelination of posterior lateral line nerve axons [PMID 29367382]
- adgrg1 acts causally upstream of or within regulation of oligodendrocyte progenitor proliferation [PMID 25607772]
- adgrg1 acts causally upstream of or within peripheral nervous system myelin maintenance [PMID 29367382]